EC 2.3.3.18: 2-phosphinomethylmalate synthase

Class: Transferases (EC 2.-.-.-) > Acyltransferases (EC 2.3.-.-) > Acyl groups converted into alkyl groups on transfer (EC 2.3.3.-)
Reaction catalysed:
- 3-(hydrohydroxyphosphoryl)pyruvate + acetyl-CoA + H2O = phosphinomethylmalate + CoA + H(+)
Rhea reactions: 3-(hydrohydroxyphosphoryl)pyruvate + acetyl-CoA + H2O = phosphinomethylmalate + CoA + H(+) (RHEA:26068)
Comments:
- The enzyme, characterized from the bacterium Streptomyces hygroscopicus, participates in the pathway for bialaphos biosynthesis.
- It requires a divalent metal ion and can also act on oxaloacetate.
Cofactors recorded on its proteins: Mn(2+) (1), Co(2+) (1)
Pathways recorded on its proteins:
- Secondary metabolite biosynthesis; bialaphos biosynthesis (1)

Swiss-Prot proteins (1 in 1 organisms):
- Streptomyces hygroscopicus: Pmms (Q9LCB4)
